Organism: Homo sapiens

Regulation collected from pathway and interaction resources:
hsa-miR-331 targets the mRNA of [this gene product] [miRTarBase; PMID 22908221]
hsa-miR-642a-5p targets the mRNA of [this gene product] [miRTarBase; PMID 22908221]

Intercellular roles and location: intracellular

Target: DOHH
Identifier: Q9BU89
Protein name: Deoxyhypusine hydroxylase